Left side:
- dihydroalstonine [dihydroalstonine(1+)]: CHEBI:142534; formula C21H23N2O3, charge 1; SMILES COC(=O)C1=CO[C@@H](C)[C@@H]2C[N+]3=CCc4c([nH]c5ccccc45)[C@@H]3C[C@H]12
- A [hydrogen acceptor]: CHEBI:13193; formula R, charge 0; SMILES *
Right side:
- alstonine [alstonine(1+)]: CHEBI:142530; formula C21H21N2O3, charge 1; SMILES COC(=O)C1=CO[C@@H](C)[C@@H]2C[n+]3ccc4c([nH]c5ccccc54)c3C[C@H]12
- AH2 [hydrogen donor]: CHEBI:17499; formula H2R, charge 0; SMILES [H]*[H]
Reaction SMILES (left to right): [H][C@@]12C[C@]3([H])C(C(=O)OC)=CO[C@@H](C)[C@]3([H])C[N+]1=CCC1=C2NC2=C1C=CC=C2.*>>[H][C@@]12C[N+]3=C(C[C@]1([H])C(C(=O)OC)=CO[C@H]2C)C1=C(C=C3)C2=C(C=CC=C2)N1.[H]*[H]
Status: approved, chemically balanced.

Literature: PMID:29942076

These participants make up RHEA:58208: dihydroalstonine + A = alstonine + AH2
Comment: This reaction can occur spontanously. RHEA:58208 part of RHEA:58128
